Pathway: glycolysis
Organism: Penicillium citrinum

Class: Carbohydrate degradation

Sub-pathway: pyruvate from D-glyceraldehyde 3-phosphate
Step 2 of 5: Phosphoglycerate kinase, gene PGKA, UniProt P33161, EC 2.7.2.3
  (2R)-3-phosphoglycerate + ATP = (2R)-3-phospho-glyceroyl phosphate + ADP [RHEA:14801]
  Cofactors: Mg(2+)
  Location: Cytoplasm. Mitochondrion
  Function: Catalyzes one of the two ATP producing reactions in the glycolytic pathway via the reversible conversion of 1,3-diphosphoglycerate to 3-phosphoglycerate (By similarity). Both L- and D- forms of purine and pyrimidine nucleotides can be used as substrates, but the activity is much lower on pyrimidines (By similarity). Negatively regulates the biosynthesis of acetyl-CoA from pyruvate in the mitochondrion (By similarity).
  Evidence for the pathway: by similarity
Step 4 of 5: Enolase, gene enoA, UniProt Q96X46, EC 4.2.1.11
  (2R)-2-phosphoglycerate = phosphoenolpyruvate + H2O [RHEA:10164]
  Cofactors: Mg(2+)
  Location: Cytoplasm
